Other Amino Acid Metabolism in Saccharomyces cerevisiae S288C
Subsystem of iND750, a genome-scale metabolic model of Saccharomyces cerevisiae S288C. It holds 14 reactions and 14 genes.

reaction | equation | compartment | EC | gene rule | PMID
APRTO2: N acetylputrescine oxygen oxireductase  deaminating | N Acetylputrescine + H2O + O2 -> Hydrogen peroxide + N4 Acetylaminobutanal + Ammonium | cytosol | 1.4.3.4 | - | -
NABTNO: N4 AcetylaminobutanalNAD oxidoreductase | H2O + N4 Acetylaminobutanal + NAD+ -> 4 Acetamidobutanoate + 2 H+ + NADH | cytosol | 1.2.1.3 | - | -
AABTN: 4 acetamidobutyrate deacetylase | 4 Acetamidobutanoate + H2O -> 4-Aminobutanoate + Acetate | cytosol | 3.5.1.63 | - | -
LCADm: Lactaldehyde dehydrogenase, mitochondrial | H2O + L-Lactaldehyde + NAD+ <-> 2 H+ + L-Lactate + NADH | mitochondria | 1.2.1.22 | ALD5 [YER073W] | -
NTRLASE2: Nitrilase | Alpha Aminopropiononitrile + 2 H2O -> L-Alanine + Ammonium | cytosol | 3.5.5.1 | NIT2 [YJL126W] or NIT3 [YLR351C] | -
GTMLT: G glutamyltransferase | L-Alanine + Reduced glutathione -> Cys Gly + 5 L Glutamyl L alanine | cytosol | 2.3.2.2 | ECM38 [YLR299W] | -
NTRLASE3: Nitrilase | Gamma Amino gamma cyanobutanoate + 2 H2O -> L-Glutamate + Ammonium | cytosol | 3.5.5.1 | NIT3 [YLR351C] or NIT2 [YJL126W] | -
GLUCYS: Gamma-glutamylcysteine synthetase | ATP + L-Cysteine + L-Glutamate -> ADP + Gamma-L-Glutamyl-L-cysteine + H+ + Phosphate | cytosol | 6.3.2.2 | GSH1 [YJL101C] | -
GTHS: Glutathione synthetase | ATP + Gamma-L-Glutamyl-L-cysteine + Glycine -> ADP + Reduced glutathione + H+ + Phosphate | cytosol | 6.3.2.3 | GSH2 [YOL049W] | -
GTHPi: Glutathione peridoxase | 2 Reduced glutathione + Hydrogen peroxide <-> Oxidized glutathione + 2 H2O | cytosol | 1.11.1.9 | GPX2 [YBR244W] or GPX1 [YKL026C] or HYR1 [YIR037W] | -
GTHOr: Glutathione oxidoreductase | Oxidized glutathione + H+ + NADPH -> 2 Reduced glutathione + NADP+ | cytosol | 1.8.1.7 | GLR1 [YPL091W] | -
ABUTDm: Aminobutyraldehyde dehydrogenase  mitochondrial | 4-Aminobutanal + H2O + NAD+ -> 4-Aminobutanoate + 2 H+ + NADH | mitochondria | 1.2.1.19, 1.2.1.3, 1.2.1.- | ALD4 [YOR374W] or ALD5 [YER073W] | -
GLPT: Glycylpeptide N tetradecanoyltransferase | Glycylpeptide + Tetradecanoyl-CoA (n-C14:0CoA) -> CoA + N Tetradecanoylglycylpeptide | cytosol | 2.3.1.97 | NMT1 [YLR195C] | -
PEPAT: Peptide alpha N acetyltransferase | Acetyl-CoA + Peptide -> Nalpha Acetylpeptide + CoA + H+ | cytosol | 2.3.1.88 | NAT1 [YDL040C] or NAT2 [YGR147C] | -